Transcription factor: HOXD13 (homeobox D13)
Species: Homo sapiens
Database: OmniPath curated transcription factor targets

Targets, with the resources that list them (1):
- FHL1 (four and a half LIM domains 1): CollecTRI, DoRothEA, ExTRI, GEREDB, TRRUST; PMID 18758158
